DNA-PK-PIDDosome
Signalling relations curated in SPIKE. Organism: Homo sapiens.
DNA damage induced by g-radiation triggers the phosphorylation of nuclear caspase-2
at the S122 site within its prodomain, leading to its cleavage and activation. This phosphorylation is carried out by the nuclear serine/threonine protein kinase DNA-PKcs and promoted by the p53-
inducible death-domain-containing protein PIDD within a large nuclear protein complex consisting of DNA-PKcs, PIDD, and caspase-2, which we have named the DNA-PKcs-PIDDosome. This phosphorylation and the catalytic activity of caspase-2 are involved in the maintenance of a G2/M DNA damage checkpoint and DNA repair mediated by the nonhomologous end-joining (NHEJ) pathway.

Complex with members: DNA-PK, CASP2, PIDD1